Regulated entity: ABCD3
Type: protein
Organism: Homo sapiens
Identifier: P28288
Protein name: ATP-binding cassette sub-family D member 3

Curated causal relations that act on it:
- PEX2 (Peroxisome biogenesis factor 2) up-regulates the activity of ABCD3 by ubiquitination.
  Evidence (PMID 27597759; Homo sapiens): PEX5 and PMP70 are ubiquitinated by PEX2 during amino acid starvation.